# sialic acid binding Ig like lectin 10
Class: protein
Family: CD33-related SIGLECs
Genes: human SIGLEC10; mouse Siglecg; rat Siglecg

Ligands:
1. MK-7110 (agonist, selective; human)